A human signalling or metabolic network element (an asterisk marks a variant)

Definition
(T,DHT) -> AR => KLK3

Steps
Step 1: (T,DHT) (Testosterone, Dihydrotestosterone) activates AR.
Step 2: AR induces expression of KLK3.

Metabolites
- Testosterone (C00535)
- Dihydrotestosterone (C03917)

Genes
- AR; androgen receptor (GeneID 367)
- KLK3; kallikrein related peptidase 3 (GeneID 354)

The network described above: Androgen receptor signaling pathway
KEGG network element N00083, Homo sapiens
Type: Reference

Network maps
- Prostate cancer (nt06272)
- Nuclear receptor signaling (cancer) (nt06227)

References
- Bennett NC et al. Molecular cell biology of androgen receptor signalling. Int J Biochem Cell Biol 42:813-27 (2010) doi:10.1016/j.biocel.2009.11.013
